# Pyrimidine metabolism (part 2 of 2)
KEGG reference pathway map00240

Further reactions:
dTMP => Thymidine. Reaction R01569: dTMP + H2O <=> Thymidine + Orthophosphate [EC 3.1.3.35, 3.1.3.5, 3.1.3.89, 3.1.3.-]. Catalysed by 5'-nucleotidase (K01081); 5'-nucleotidase (nagD, K02566); 5'/3'-nucleotidase (surE, K03787); 5'-nucleotidase (yfdR, K06952); 5'-deoxynucleotidase (YGK1, HDDC2, K07023); 2',3'-cyclic-nucleotide 2'-phosphodiesterase / 3'-nucleotidase / 5'-nucleotidase (yfkN, K08693); 5'-deoxynucleotidase (yfbR, K08722); pyrimidine 5'-nucleotidase (yjjG, K08723); 5'-nucleotidase / UDP-sugar diphosphatase (ushA, K11751); 5'-nucleotidase (NT5E, CD73, K19970); pyrimidine 5'-nucleotidase (pynA, K25434). Genes: human NT5C1B-RDH14, NT5C3B, NT5C2, NT5DC4, NT5C, NT5E, NT5C3A, NT5M, NT5C1A, NT5C1B, HDDC2; budding yeast YBR242W, YGK1; Arabidopsis AT1G72880, AT4G14930, AT1G26160, AT2G23820; E. coli umpH, umpG, yfdR, yfbR, yjjG, ushA.
Thymidine => dTMP. Reaction R01567: ATP + Thymidine <=> ADP + dTMP [EC 2.7.1.145, 2.7.1.21]. Catalysed by thymidine kinase (tdk, TK, K00857); deoxynucleoside kinase (dnk, K05961). Genes: human TK1, TK2; Arabidopsis TK1a, TK1b; E. coli tdk.
dTMP => Thymine. Reaction R12956: dTMP + H2O <=> Thymine + 2-Deoxy-D-ribose 1-phosphate [EC 3.2.2.10]. Catalysed by pyrimidine/purine-5'-nucleotide nucleosidase (ppnN, K06966). Genes: E. coli ppnN.
Thymidine <=> Thymine + 2-Deoxy-D-ribose 1-phosphate. Reaction R01570: Thymidine + Orthophosphate <=> Thymine + 2-Deoxy-D-ribose 1-phosphate [EC 2.4.2.2, 2.4.2.4]. Catalysed by pyrimidine-nucleoside phosphorylase (pdp, K00756); thymidine phosphorylase (deoA, TYMP, K00758); purine/pyrimidine-nucleoside phosphorylase (ppnP, K09913). Genes: human TYMP; E. coli deoA, ppnP.
dTDP => dTMP. Reaction R02092: dTDP + H2O <=> dTMP + Orthophosphate [EC 3.6.1.5]. Catalysed by apyrase (ENTPD1_3_8, CD39, K01510); apyrase (APY, K14641); Golgi apyrase (YND1, K14642). Genes: human ENTPD8, ENTPD1, ENTPD3; budding yeast YND1; Arabidopsis AT1G14230, AT1G14240, AT1G14250, AT2G02970, APY1, APY2.
dTTP => dTDP. Reaction R02095: dTTP + H2O <=> dTDP + Orthophosphate [EC 3.6.1.39, 3.6.1.5]. Catalysed by apyrase (ENTPD1_3_8, CD39, K01510); apyrase (APY, K14641); Golgi apyrase (YND1, K14642). Genes: human ENTPD8, ENTPD1, ENTPD3; budding yeast YND1; Arabidopsis AT1G14230, AT1G14240, AT1G14250, AT2G02970, APY1, APY2.
dTTP => dTMP. Reaction R11323: dTTP + H2O <=> dTMP + Diphosphate [EC 3.6.1.9, 3.6.1.-]. Catalysed by ectonucleotide pyrophosphatase/phosphodiesterase family member 1/3 (ENPP1_3, CD203, K01513); nucleoside triphosphate diphosphatase (mazG, K04765); nucleoside triphosphate pyrophosphatase (yhdE, K06287); putative bifunctional nucleoside triphosphate pyrophosphatase / methyltransferase (ASMTL, K25435). Genes: human ENPP1, ENPP3, ASMTL; budding yeast YOR111W; Arabidopsis AT4G29680; E. coli mazG, yhdE.
Links (Z)-3-Ureidoacrylate peracid and Ureidoacrylate. Reaction R09981: (Z)-3-Ureidoacrylate peracid + NADH + H+ <=> Ureidoacrylate + NAD+ + H2O. Non-enzymatic.
Ureidoacrylate => Aminoacrylate + Carbamate. Reaction R09980: Ureidoacrylate + H2O <=> Aminoacrylate + Carbamate [EC 3.5.1.110]. Catalysed by ureidoacrylate peracid hydrolase (rutB, K09020). Genes: E. coli rutB.
UTP => UDP. Reaction R00159: UTP + H2O <=> UDP + Orthophosphate [EC 3.6.1.39, 3.6.1.5]. Catalysed by apyrase (ENTPD1_3_8, CD39, K01510); apyrase (APY, K14641); Golgi apyrase (YND1, K14642). Genes: human ENTPD8, ENTPD1, ENTPD3; budding yeast YND1; Arabidopsis AT1G14230, AT1G14240, AT1G14250, AT2G02970, APY1, APY2.
UTP => UMP. Reaction R00662: UTP + H2O <=> UMP + Diphosphate [EC 3.6.1.9, 3.6.1.-]. Catalysed by ectonucleotide pyrophosphatase/phosphodiesterase family member 1/3 (ENPP1_3, CD203, K01513); nucleoside triphosphate diphosphatase (mazG, K04765); nucleoside triphosphate pyrophosphatase (yhdE, K06287); UTP pyrophosphatase (upp, K07043); putative bifunctional nucleoside triphosphate pyrophosphatase / methyltransferase (ASMTL, K25435). Genes: human ENPP1, ENPP3, ASMTL; budding yeast YOR111W; Arabidopsis AT4G29680; E. coli mazG, yhdE, ygjP.
UTP => dUTP. Reaction R02023: dUTP + Thioredoxin disulfide + H2O <=> UTP + Thioredoxin [EC 1.17.4.2]. Catalysed by ribonucleotide reductase, class II (nrdJ, K00524); ribonucleoside-triphosphate reductase (thioredoxin) (rtpR, K00527).
UTP => dUTP. Reaction R11635: UTP + Formate <=> dUTP + CO2 + H2O [EC 1.1.98.6]. Catalysed by ribonucleoside-triphosphate reductase (formate) (nrdD, K21636). Genes: E. coli nrdD.
UTP => 3',5'-Cyclic UMP. Reaction R12998: UTP <=> 3',5'-Cyclic UMP + Diphosphate [EC 4.6.1.26]. Catalysed by uridylate cyclase (pycC, K27603).
CTP => CMP. Reaction R00515: CTP + H2O <=> CMP + Diphosphate [EC 3.6.1.65, 3.6.1.9, 3.6.1.-]. Catalysed by ectonucleotide pyrophosphatase/phosphodiesterase family member 1/3 (ENPP1_3, CD203, K01513); nucleoside triphosphate diphosphatase (mazG, K04765); nucleoside triphosphate pyrophosphatase (yhdE, K06287); (d)CTP diphosphatase (nudG, K08320); putative bifunctional nucleoside triphosphate pyrophosphatase / methyltransferase (ASMTL, K25435). Genes: human ENPP1, ENPP3, ASMTL; budding yeast YOR111W; Arabidopsis AT4G29680; E. coli mazG, yhdE, nudG.
CMP => Cytosine. Reaction R00510: CMP + H2O <=> Cytosine + D-Ribose 5-phosphate [EC 3.2.2.10]. Catalysed by pyrimidine/purine-5'-nucleotide nucleosidase (ppnN, K06966). Genes: E. coli ppnN.
Cytosine => Uracil. Reaction R00974: Cytosine + H2O <=> Uracil + Ammonia [EC 3.5.4.1]. Catalysed by cytosine/creatinine deaminase (codA, K01485); cytosine/creatinine deaminase (FCY1, K03365). Genes: budding yeast FCY1; E. coli codA.
Cytosine <=> Cytidine. Reaction R02296: Cytidine + Orthophosphate <=> Cytosine + alpha-D-Ribose 1-phosphate [EC 2.4.2.2]. Catalysed by pyrimidine-nucleoside phosphorylase (pdp, K00756); purine/pyrimidine-nucleoside phosphorylase (ppnP, K09913). Genes: E. coli ppnP.
Cytidine => CMP. Reaction R00513: ATP + Cytidine <=> ADP + CMP [EC 2.7.1.213, 2.7.1.48]. Catalysed by uridine kinase (udk, UCK, K00876); cytidine kinase (K21057); nucleoside kinase (K22026). Genes: human UCKL1, UCK2, UCK1; budding yeast DAS2, URK1; Arabidopsis AT1G26190, UKL3, AT1G73980, UKL2, UKL5, UKL4, UK/UPRT1; E. coli udk.
CMP => Cytidine. Reaction R00511: CMP + H2O <=> Cytidine + Orthophosphate [EC 3.1.3.5, 3.1.3.91, 3.1.3.-]. Catalysed by 5'-nucleotidase (K01081); 5'-nucleotidase (nagD, K02566); 5'/3'-nucleotidase (surE, K03787); 2',3'-cyclic-nucleotide 2'-phosphodiesterase / 3'-nucleotidase / 5'-nucleotidase (yfkN, K08693); pyrimidine 5'-nucleotidase (yjjG, K08723); 5'-nucleotidase / UDP-sugar diphosphatase (ushA, K11751); 5'-nucleotidase (NT5E, CD73, K19970); 7-methylguanosine nucleotidase (NT5C3, K24242); pyrimidine 5'-nucleotidase (pynA, K25434). Genes: human NT5C1B-RDH14, NT5C3B, NT5C2, NT5DC4, NT5C, NT5E, NT5C3A, NT5M, NT5C1A, NT5C1B; Arabidopsis AT1G72880, AT4G14930, AT2G38680; E. coli umpH, umpG, yjjG, ushA.
Cytidine => CMP. Reaction R00516: UTP + Cytidine <=> UDP + CMP. Catalysed by uridine kinase (udk, UCK, K00876). Genes: human UCKL1, UCK2, UCK1; budding yeast DAS2, URK1; Arabidopsis AT1G26190, UKL3, AT1G73980, UKL2, UKL5, UKL4, UK/UPRT1; E. coli udk.
CMP <=> CDP. Reaction R00512: ATP + CMP <=> ADP + CDP [EC 2.7.4.14, 2.7.4.25]. Catalysed by CMP/dCMP kinase (cmk, K00945); pantoate ligase / CMP/dCMP kinase (panC-cmk, K13799); UMP-CMP kinase (CMPK1, UMPK, K13800); UMP-CMP kinase 2, mitochondrial (CMPK2, K13809). Genes: human CMPK1, CMPK2; budding yeast URA6; Arabidopsis AT3G60180, AT4G25280, PYR6; E. coli cmk.
CDP => CMP. Reaction R00514: CDP + H2O <=> CMP + Orthophosphate [EC 3.6.1.5]. Catalysed by apyrase (ENTPD1_3_8, CD39, K01510); apyrase (APY, K14641); Golgi apyrase (YND1, K14642). Genes: human ENTPD8, ENTPD1, ENTPD3; budding yeast YND1; Arabidopsis AT1G14230, AT1G14240, AT1G14250, AT2G02970, APY1, APY2.
CMP => Cytosine. Reaction R10837: CMP + Orthophosphate <=> Cytosine + D-Ribose 1,5-bisphosphate [EC 2.4.2.57]. Catalysed by AMP phosphorylase (deoA, K18931).
CDP => dCDP. Reaction R02024: dCDP + Thioredoxin disulfide + H2O <=> Thioredoxin + CDP [EC 1.17.4.1]. Catalysed by ribonucleoside-diphosphate reductase alpha chain (nrdA, nrdE, K00525); ribonucleoside-diphosphate reductase beta chain (nrdB, nrdF, K00526); ribonucleoside-diphosphate reductase subunit M1 (RRM1, K10807); ribonucleoside-diphosphate reductase subunit M2 (RRM2, K10808). Genes: human RRM1, RRM2B, RRM2; budding yeast RNR1, RNR3, RNR4, RNR2; Arabidopsis RNR1, RNR2A, TSO2; E. coli nrdA, nrdE, nrdB, nrdF.
dCDP <=> dCTP. Reaction R02326: ATP + dCDP <=> ADP + dCTP [EC 2.7.4.6]. Catalysed by nucleoside-diphosphate kinase (ndk, NME, K00940); adenylate/nucleoside-diphosphate kinase (AK9, K18533). Genes: human NME6, NME7, NME1, NME2, NME3, NME4, NME1-NME2, NME5, AK9; budding yeast YNK1; Arabidopsis NDPK1, NDPK3, AT4G23900, NDPK2; E. coli ndk.
dCTP => dCMP. Reaction R01668: dCTP + H2O <=> dCMP + Diphosphate [EC 3.6.1.12, 3.6.1.65]. Catalysed by (d)CTP diphosphatase (nudG, K08320); dCTP diphosphatase (DCTPP1, K16904). Genes: human DCTPP1; Arabidopsis AT3G25400; E. coli nudG.
dCMP => dUMP. Reaction R01663: dCMP + H2O <=> dUMP + Ammonia [EC 3.5.4.12]. Catalysed by dCMP deaminase (comEB, K01493). Genes: human DCTD; budding yeast DCD1; Arabidopsis AT3G48540.
dCMP => Deoxycytidine. Reaction R01664: dCMP + H2O <=> Deoxycytidine + Orthophosphate [EC 3.1.3.5, 3.1.3.89, 3.1.3.-]. Catalysed by 5'-nucleotidase (K01081); 5'-nucleotidase (nagD, K02566); 5'/3'-nucleotidase (surE, K03787); 5'-nucleotidase (yfdR, K06952); 5'-deoxynucleotidase (YGK1, HDDC2, K07023); 2',3'-cyclic-nucleotide 2'-phosphodiesterase / 3'-nucleotidase / 5'-nucleotidase (yfkN, K08693); 5'-deoxynucleotidase (yfbR, K08722); pyrimidine 5'-nucleotidase (yjjG, K08723); 5'-nucleotidase / UDP-sugar diphosphatase (ushA, K11751); 5'-nucleotidase (NT5E, CD73, K19970); pyrimidine 5'-nucleotidase (pynA, K25434). Genes: human NT5C1B-RDH14, NT5C3B, NT5C2, NT5DC4, NT5C, NT5E, NT5C3A, NT5M, NT5C1A, NT5C1B, HDDC2; budding yeast YBR242W, YGK1; Arabidopsis AT1G72880, AT4G14930, AT1G26160, AT2G23820; E. coli umpH, umpG, yfdR, yfbR, yjjG, ushA.
Deoxycytidine => dCMP. Reaction R01666: ATP + Deoxycytidine <=> ADP + dCMP [EC 2.7.1.145, 2.7.1.213, 2.7.1.74]. Catalysed by deoxycitidine/deoxyadenosine/deoxyguanosine kinase (DCK, K00893); deoxynucleoside kinase (dnk, K05961); deoxyadenosine/deoxycytidine kinase (dck, K15519). Genes: human DCK.
dCMP <=> dCDP. Reaction R01665: ATP + dCMP <=> ADP + dCDP [EC 2.7.4.14, 2.7.4.25]. Catalysed by CMP/dCMP kinase (cmk, K00945); pantoate ligase / CMP/dCMP kinase (panC-cmk, K13799); UMP-CMP kinase (CMPK1, UMPK, K13800); UMP-CMP kinase 2, mitochondrial (CMPK2, K13809). Genes: human CMPK1, CMPK2; budding yeast URA6; Arabidopsis AT3G60180, AT4G25280, PYR6; E. coli cmk.
dCMP => 5-Hydroxymethyldeoxycytidylate. Reaction R01669: 5,10-Methylenetetrahydrofolate + H2O + dCMP <=> Tetrahydrofolate + 5-Hydroxymethyldeoxycytidylate [EC 2.1.2.8]. Catalysed by Straboviridae dCMP hydroxymethylase (gp42, K19796).
5-Hydroxymethyldeoxycytidylate => 2'-Deoxy-5-hydroxymethylcytidine-5'-diphosphate. Reaction R00140: 2'-Deoxy-5-hydroxymethylcytidine-5'-diphosphate + ADP <=> 5-Hydroxymethyldeoxycytidylate + ATP [EC 2.7.4.12]. Catalysed by Straboviridae T-even-induced deoxynucleotide kinase (gp1, K19797).
2'-Deoxy-5-hydroxymethylcytidine-5'-diphosphate => 2'-Deoxy-5-hydroxymethylcytidine-5'-triphosphate. Reaction R00139: 2'-Deoxy-5-hydroxymethylcytidine-5'-diphosphate + ATP <=> 2'-Deoxy-5-hydroxymethylcytidine-5'-triphosphate + ADP [EC 2.7.4.6]. Catalysed by nucleoside-diphosphate kinase (ndk, NME, K00940). Genes: human NME6, NME7, NME1, NME2, NME3, NME4, NME1-NME2, NME5; budding yeast YNK1; Arabidopsis NDPK1, NDPK3, AT4G23900, NDPK2; E. coli ndk.
Deoxycytidine => Deoxyuridine. Reaction R02485: Deoxycytidine + H2O <=> Deoxyuridine + Ammonia [EC 3.5.4.5]. Catalysed by cytidine deaminase (cdd, CDA, K01489); cytidine deaminase (CDADC1, K28865). Genes: human CDA, CDADC1; budding yeast CDD1; Arabidopsis CDA1, AT4G29570, AT4G29600, AT4G29610, AT4G29620, AT4G29630, AT4G29640; E. coli cdd.
dCTP => dUTP. Reaction R02325: dCTP + H2O <=> dUTP + Ammonia [EC 3.5.4.13]. Catalysed by dCTP deaminase (dcd, K01494). Genes: E. coli dcd.
dCTP => dUMP. Reaction R07307: dCTP + 2 H2O <=> dUMP + Diphosphate + Ammonia [EC 3.5.4.30]. Catalysed by dCTP deaminase (dUMP-forming) (dcd, K09887).
Cytidine => CMP. Reaction R00517: GTP + Cytidine <=> GDP + CMP [EC 2.7.1.48]. Catalysed by uridine kinase (udk, UCK, K00876). Genes: human UCKL1, UCK2, UCK1; budding yeast DAS2, URK1; Arabidopsis AT1G26190, UKL3, AT1G73980, UKL2, UKL5, UKL4, UK/UPRT1; E. coli udk.
Cytidine => CMP. Reaction R01548: dATP + Cytidine <=> dADP + CMP. Catalysed by uridine kinase (udk, UCK, K00876). Genes: human UCKL1, UCK2, UCK1; budding yeast DAS2, URK1; Arabidopsis AT1G26190, UKL3, AT1G73980, UKL2, UKL5, UKL4, UK/UPRT1; E. coli udk.
Cytidine => Uridine. Reaction R01878: Cytidine + H2O <=> Uridine + Ammonia [EC 3.5.4.5]. Catalysed by cytidine deaminase (cdd, CDA, K01489); cytidine deaminase (CDADC1, K28865). Genes: human CDA, CDADC1; budding yeast CDD1; Arabidopsis CDA1, AT4G29570, AT4G29600, AT4G29610, AT4G29620, AT4G29630, AT4G29640; E. coli cdd.
Cytidine => CMP. Reaction R02091: dGTP + Cytidine <=> dGDP + CMP. Catalysed by uridine kinase (udk, UCK, K00876). Genes: human UCKL1, UCK2, UCK1; budding yeast DAS2, URK1; Arabidopsis AT1G26190, UKL3, AT1G73980, UKL2, UKL5, UKL4, UK/UPRT1; E. coli udk.
Cytidine => Cytosine. Reaction R02137: Cytidine + H2O <=> Cytosine + D-Ribose [EC 3.2.2.8]. Catalysed by pyrimidine-specific ribonucleoside hydrolase (rihA, K01250); ribosylpyrimidine nucleosidase (rihB, K10213); non-specific riboncleoside hydrolase (rihC, K12700). Genes: E. coli rihA, rihB, rihC.
Cytidine => CMP. Reaction R02371: dCTP + Cytidine <=> dCDP + CMP. Catalysed by uridine kinase (udk, UCK, K00876). Genes: human UCKL1, UCK2, UCK1; budding yeast DAS2, URK1; Arabidopsis AT1G26190, UKL3, AT1G73980, UKL2, UKL5, UKL4, UK/UPRT1; E. coli udk.
Cytidine => CMP. Reaction R02372: dUTP + Cytidine <=> dUDP + CMP. Catalysed by uridine kinase (udk, UCK, K00876). Genes: human UCKL1, UCK2, UCK1; budding yeast DAS2, URK1; Arabidopsis AT1G26190, UKL3, AT1G73980, UKL2, UKL5, UKL4, UK/UPRT1; E. coli udk.
CTP => CDP. Reaction R00569: CTP + H2O <=> CDP + Orthophosphate [EC 3.6.1.5]. Catalysed by apyrase (ENTPD1_3_8, CD39, K01510); apyrase (APY, K14641); Golgi apyrase (YND1, K14642). Genes: human ENTPD8, ENTPD1, ENTPD3; budding yeast YND1; Arabidopsis AT1G14230, AT1G14240, AT1G14250, AT2G02970, APY1, APY2.
CTP => 3',5'-Cyclic CMP. Reaction R00574: CTP <=> 3',5'-Cyclic CMP + Diphosphate [EC 4.6.1.6]. Catalysed by cytidylate cyclase (pycC, K27604).
CTP => dCTP. Reaction R02022: dCTP + Thioredoxin disulfide + H2O <=> CTP + Thioredoxin [EC 1.17.4.2]. Catalysed by ribonucleotide reductase, class II (nrdJ, K00524); ribonucleoside-triphosphate reductase (thioredoxin) (rtpR, K00527).
CTP => dCTP. Reaction R11636: CTP + Formate <=> dCTP + CO2 + H2O [EC 1.1.98.6]. Catalysed by ribonucleoside-triphosphate reductase (formate) (nrdD, K21636). Genes: E. coli nrdD.
P1,P4-Bis(5'-uridyl) tetraphosphate => UTP. Reaction R00969: P1,P4-Bis(5'-uridyl) tetraphosphate + H2O <=> UTP + UMP [EC 3.6.1.17]. Catalysed by bis(5'-nucleosidyl)-tetraphosphatase (NUDT2, K01518); bis(5'-nucleosidyl)-tetraphosphatase (NUDT25, NUDX25, K26955). Genes: human NUDT2; Arabidopsis NUDX25.
5-Methylcytosine => Thymine. Reaction R01411: 5-Methylcytosine + H2O <=> Thymine + Ammonia [EC 3.5.4.1]. Catalysed by cytosine/creatinine deaminase (codA, K01485); cytosine/creatinine deaminase (FCY1, K03365). Genes: budding yeast FCY1; E. coli codA.
Pseudouridine => Pseudouridine 5'-phosphate. Reaction R03315: ATP + Pseudouridine <=> ADP + Pseudouridine 5'-phosphate [EC 2.7.1.83]. Catalysed by pseudouridine kinase (psuK, K16328); pseudouridylate synthase / pseudouridine kinase (K16330). Genes: E. coli psuK.
2',3'-Cyclic UMP => 3'-UMP. Reaction R03538: 2',3'-Cyclic UMP + H2O <=> 3'-UMP [EC 3.1.4.16]. Catalysed by 2',3'-cyclic-nucleotide 2'-phosphodiesterase / 3'-nucleotidase (cpdB, K01119); 2',3'-cyclic-nucleotide 2'-phosphodiesterase / 3'-nucleotidase / 5'-nucleotidase (yfkN, K08693); 2',3'-cyclic-nucleotide 2'-phosphodiesterase (ymdB, K09769); 2',3'-cyclic-nucleotide 2'-phosphodiesterase / phosphoenolpyruvate phosphatase (K24670). Genes: E. coli cpdB.
3'-UMP => Uridine. Reaction R01877: 3'-UMP + H2O <=> Uridine + Orthophosphate [EC 3.1.3.6]. Catalysed by 2',3'-cyclic-nucleotide 2'-phosphodiesterase / 3'-nucleotidase (cpdB, K01119); 5'/3'-nucleotidase (surE, K03787); 2',3'-cyclic-nucleotide 2'-phosphodiesterase / 3'-nucleotidase / 5'-nucleotidase (yfkN, K08693). Genes: Arabidopsis AT1G72880, AT4G14930; E. coli cpdB, umpG.
2',3'-Cyclic CMP => 3'-CMP. Reaction R03929: 2',3'-Cyclic CMP + H2O <=> 3'-CMP [EC 3.1.4.16]. Catalysed by 2',3'-cyclic-nucleotide 2'-phosphodiesterase / 3'-nucleotidase (cpdB, K01119); 2',3'-cyclic-nucleotide 2'-phosphodiesterase / 3'-nucleotidase / 5'-nucleotidase (yfkN, K08693); 2',3'-cyclic-nucleotide 2'-phosphodiesterase (ymdB, K09769); 2',3'-cyclic-nucleotide 2'-phosphodiesterase / phosphoenolpyruvate phosphatase (K24670). Genes: E. coli cpdB.
3'-CMP => Cytidine. Reaction R02370: 3'-CMP + H2O <=> Cytidine + Orthophosphate [EC 3.1.3.6]. Catalysed by 2',3'-cyclic-nucleotide 2'-phosphodiesterase / 3'-nucleotidase (cpdB, K01119); 5'/3'-nucleotidase (surE, K03787); 2',3'-cyclic-nucleotide 2'-phosphodiesterase / 3'-nucleotidase / 5'-nucleotidase (yfkN, K08693). Genes: Arabidopsis AT1G72880, AT4G14930; E. coli cpdB, umpG.

Other compounds on the map:
DNA (C00039)
RNA (C00046)

Modules:
Pyrimidine degradation, uracil => beta-alanine, thymine => 3-aminoisobutanoate (M00046)
De novo pyrimidine biosynthesis, glutamine (+ PRPP) => UMP (M00051)
Pyrimidine ribonucleotide biosynthesis, UMP => UDP/UTP,CDP/CTP (M00052)
Deoxyribonucleotide biosynthesis, ADP/GDP/CDP/UDP => dATP/dGTP/dCTP/dUTP (M00053)
Pyrimidine deoxyribonucleotide biosynthesis, UDP => dTTP (M00938)
Pyrimidine degradation, uracil => 3-hydroxypropanoate (M00939)
Pentose bisphosphate pathway (nucleoside degradation), archaea, nucleoside/NMP => 3-PGA/glycerone phosphate (M00968)

Related pathways:
Pentose phosphate pathway (map00030)
Arginine biosynthesis (map00220)
Alanine, aspartate and glutamate metabolism (map00250)
Valine, leucine and isoleucine degradation (map00280)
beta-Alanine metabolism (map00410)

Cross-references:
GO: 0006220 0006213
